Enzyme class EC 1.22.1.-: Oxidoreductases > Acting on halogen in donors > With NAD(+) or NADP(+) as acceptor

Members:

- EC 1.22.1.1: Transferred entry: 1.21.1.1 (iodotyrosine deiodinase)
